Organism: Homo sapiens
Category: Metabolite Pathway / Metabolic

Compounds and other labels in the diagram:
Amino acids; Protein

Pathway: Stem bromelain Drug Metabolism (SMP0129024)